Amino acid metabolism and transporters as therapeutic targets in cancer
Targeting emerging amino acid dependencies and transporters in cancer therapy. Alfred Akinlalu, et al. Front Pharmacol. 2025 Nov 19;16(NA). PMC12672511, F1

Amino acid metabolism and transporters as therapeutic targets in cancer. The cellular pathway illustrates the tumor cell with established dependencies (arginine, glutamine, tryptophan, methionine, asparagine; red) and emerging amino acids (histidine, proline, serine–glycine, aspartate, branched-chain amino acids, threonine, lysine, alanine; orange). Transporters (LAT1, ASCT2, xCT, SLC6A14, SNAT1/2, PAT1; blue) are localized at the plasma membrane. Arrows represent nutrient influx and metabolic pathways, with icons denoting therapeutic interventions (enzyme depletion, pharmacologic inhibitors, dietary restriction, transporter blockade). The clinical implementation framework emphasizes biomarker stratification, pharmacodynamic monitoring, combination design, and adaptive protocols, reflecting how amino acid biology is translated into precision oncology. Figure was created in Biorender. Akinlalu, A. (2025)

Automatic matches of the figure's words to Homo sapiens gene names (unchecked): XRN1, ASS1, GLS, AHR, PHGDH, EGFR
